Pathway figure: Functional pathway analysis of the 12-gene genomic instability signature using Ingenuity Pathway Analysis
Paper: A 12-Gene Genomic Instability Signature Predicts Clinical Outcomes in Multiple Cancer Types. Rama K. R. Mettu, et al. Int J Biol Markers. ;25(4):219-228. PMC3155635, F3
Text mining of the figure suggests these Homo sapiens genes: CCL18, TNF, IL10, MUC4, CD40LG, TF, BCL2, SOD2, CASP9, TERT, FOXA1, MYC, CDKN2A, CCND3, CDK4, E2F1, MYB, NXF1, RBM8A, AURKA, TP53, TPX2, CASC3, TNPO2, CCNB1
Text mining of the figure suggests these Mus musculus genes: Tnf, Il10, Muc4, Cd40lg, Bcl2, Sod2, Casp9, Tert, Foxa1, Myc, Cdkn2a, Ccnd3, Cdk4, E2f1, Myb, Nxf1, Rbm8a, Aurka, Tpx2, Casc3, Tnpo2, Ccnb1

Caption: Functional pathway analysis of the 12-gene genomic instability signature using Ingenuity Pathway Analysis. The biological network showed genes interacting with the signature genes as reported in the literature.
